Curated chemical-gene interactions, Comparative Toxicogenomics Database
Organism: Salmo salar

Effects on cell and tissue processes:
- [Glyphosate results in decreased regulation of cellular metabolic process] which results in increased abundance of the compound, in Hepatocytes (PMID 35429611)
- [Arachidonic Acid affects unsaturated fatty acid biosynthetic process] which results in increased abundance of the compound, in Hepatocytes (PMID 31536758)
- [[Chlorpyrifos co-treated with Arachidonic Acid] affects unsaturated fatty acid biosynthetic process] which results in decreased abundance of the compound, in Hepatocytes (PMID 31536758)
- [[Chlorpyrifos co-treated with Arachidonic Acid] affects unsaturated fatty acid biosynthetic process] which results in increased abundance of the compound, in Hepatocytes (PMID 31536758)
- [[Chlorpyrifos co-treated with Eicosapentaenoic Acid] affects unsaturated fatty acid biosynthetic process] which results in increased abundance of the compound, in Hepatocytes (PMID 31536758)
- [Chlorpyrifos results in decreased unsaturated fatty acid biosynthetic process] which results in decreased abundance of the compound, in Hepatocytes (PMID 31536758)
- [Eicosapentaenoic Acid affects unsaturated fatty acid biosynthetic process] which results in decreased abundance of the compound, in Hepatocytes (PMID 31536758)
- [Eicosapentaenoic Acid affects unsaturated fatty acid biosynthetic process] which results in increased abundance of the compound, in Hepatocytes (PMID 31536758)

Compound: docosapentaenoic acid (MeSH C026219)
